RHEA:70911: glucose-1,6-bisphosphate synthase

Enzyme classification: EC 2.7.1.106, glucose-1,6-bisphosphate synthase
Equation: alpha-D-glucose 6-phosphate + (2R)-3-phospho-glyceroyl phosphate = alpha-D-glucose 1,6-bisphosphate + (2R)-3-phosphoglycerate + H(+)
Left side:
- alpha-D-glucose 6-phosphate [α-D-glucose 6-phosphate(2−)]: CHEBI:58225; formula C6H11O9P, charge -2; SMILES O=P([O-])([O-])OC[C@H]1O[C@H](O)[C@H](O)[C@@H](O)[C@@H]1O
- (2R)-3-phospho-glyceroyl phosphate [3-phosphonato-D-glyceroyl phosphate(4−)]: CHEBI:57604; formula C3H4O10P2, charge -4; SMILES O=C(OP(=O)([O-])[O-])[C@H](O)COP(=O)([O-])[O-]
Right side:
- alpha-D-glucose 1,6-bisphosphate [α-D-glucose 1,6-bisphosphate(4−)]: CHEBI:58392; formula C6H10O12P2, charge -4; SMILES O=P([O-])([O-])OC[C@H]1O[C@H](OP(=O)([O-])[O-])[C@H](O)[C@@H](O)[C@@H]1O
- (2R)-3-phosphoglycerate [3-phosphonato-D-glycerate(3−)]: CHEBI:58272; formula C3H4O7P, charge -3; SMILES O=C([O-])[C@H](O)COP(=O)([O-])[O-]
- H(+) [hydron]: CHEBI:15378; formula H, charge 1; SMILES [H+]
Reaction SMILES (left to right): O=P([O-])([O-])OC[C@H]1O[C@H](O)[C@H](O)[C@@H](O)[C@@H]1O.O=C(OP(=O)([O-])[O-])[C@H](O)COP(=O)([O-])[O-]>>O=P([O-])([O-])OC[C@H]1O[C@H](OP(=O)([O-])[O-])[C@H](O)[C@@H](O)[C@@H]1O.O=C([O-])[C@H](O)COP(=O)([O-])[O-].[H+]
Status: approved, chemically balanced.
Cross-references: Reactome R-HSA-8955760.5

Enzymes curated in Swiss-Prot (3 proteins, 3 organisms):
- Homo sapiens (Human): PGM2L1, Glucose 1,6-bisphosphate synthase (Q6PCE3; physiological direction left-to-right; experimental; PMID:17804405)
- Mus musculus (Mouse): Pgm2l1, Glucose 1,6-bisphosphate synthase (Q8CAA7; physiological direction left-to-right; by similarity)
- Pongo abelii (Sumatran orangutan) (Pongo pygmaeus abelii): PGM2L1, Glucose 1,6-bisphosphate synthase (Q5R979; physiological direction left-to-right; by similarity)

Literature: PMID:17804405
